1-hydroxymethylmidazolam
Homo sapiens, Comparative Toxicogenomics Database, MeSH C040081

Interactions in context:
- [[3-hydroxyflavone results in increased activity of CYP3A4 protein] which results in increased metabolism of Midazolam] which results in increased chemical synthesis of 1-hydroxymethylmidazolam (PMID 31756459)
- [[5-hydroxyflavone results in increased activity of CYP3A4 protein] which results in increased metabolism of Midazolam] which results in increased chemical synthesis of 1-hydroxymethylmidazolam (PMID 31756459)
- [[6-hydroxyflavone results in increased activity of CYP3A4 protein] which results in increased metabolism of Midazolam] which results in increased chemical synthesis of 1-hydroxymethylmidazolam (PMID 31756459)
- [[6-methylflavone results in increased activity of CYP3A4 protein] which results in increased metabolism of Midazolam] which results in increased chemical synthesis of 1-hydroxymethylmidazolam (PMID 31756459)
- [[7-hydroxyflavone results in increased activity of CYP3A4 protein] which results in increased metabolism of Midazolam] which results in increased chemical synthesis of 1-hydroxymethylmidazolam (PMID 31756459)
- acacetin promotes the reaction [[CYP3A4 protein results in increased oxidation of Midazolam] which results in increased chemical synthesis of 1-hydroxymethylmidazolam] (PMID 21053930)
- [[alpha-naphthoflavone results in increased activity of CYP3A4 protein] which results in increased metabolism of Midazolam] which results in increased chemical synthesis of 1-hydroxymethylmidazolam (PMID 31756459)
- Apigenin promotes the reaction [[CYP3A4 protein results in increased oxidation of Midazolam] which results in increased chemical synthesis of 1-hydroxymethylmidazolam] (PMID 21053930)
- [[artemetin results in increased activity of CYP3A4 protein] which results in increased metabolism of Midazolam] which results in increased chemical synthesis of 1-hydroxymethylmidazolam (PMID 31756459)
- [[beta-Naphthoflavone results in increased activity of CYP3A4 protein] which results in increased metabolism of Midazolam] which results in increased chemical synthesis of 1-hydroxymethylmidazolam (PMID 31756459)
- [[chrysin results in increased activity of CYP3A4 protein] which results in increased metabolism of Midazolam] which results in increased chemical synthesis of 1-hydroxymethylmidazolam (PMID 31756459)
- CYP3A4 protein inhibits the reaction [Rifampin results in decreased chemical synthesis of 1-hydroxymethylmidazolam] (PMID 12695342)
- CYP3A4 protein results in increased abundance of 1-hydroxymethylmidazolam (PMID 12695342)
- CYP3A4 protein results in increased chemical synthesis of 1-hydroxymethylmidazolam (PMID 12401345, 12695342, 18191104)
- CYP3A4 protein results in increased glucuronidation of 1-hydroxymethylmidazolam (PMID 27485346)
- [CYP3A4 protein results in increased glucuronidation of 1-hydroxymethylmidazolam] which results in increased abundance of 1-hydroxymethylmidazolam glucuronide (PMID 27485346)
- [CYP3A4 protein results in increased hydroxylation of Midazolam] which results in increased abundance of 1-hydroxymethylmidazolam (PMID 27485346)
- [CYP3A4 protein results in increased hydroxylation of Midazolam] which results in increased chemical synthesis of 1-hydroxymethylmidazolam (PMID 30087611, 34189909)
- [CYP3A4 protein results in increased oxidation of Midazolam] which results in increased chemical synthesis of 1-hydroxymethylmidazolam (PMID 21053930)
- diosmetin inhibits the reaction [CYP3A4 protein results in increased chemical synthesis of 1-hydroxymethylmidazolam] (PMID 18191104)
- erdafitinib inhibits the reaction [[CYP3A4 protein results in increased hydroxylation of Midazolam] which results in increased chemical synthesis of 1-hydroxymethylmidazolam] (PMID 34189909)
- [[eupatilin results in increased activity of CYP3A4 protein] which results in increased metabolism of Midazolam] which results in increased chemical synthesis of 1-hydroxymethylmidazolam (PMID 31756459)
- flavanone promotes the reaction [[CYP3A4 protein results in increased oxidation of Midazolam] which results in increased chemical synthesis of 1-hydroxymethylmidazolam] (PMID 21053930)
- flavone promotes the reaction [[CYP3A4 protein results in increased oxidation of Midazolam] which results in increased chemical synthesis of 1-hydroxymethylmidazolam] (PMID 21053930)
- [[flavone results in increased activity of CYP3A4 protein] which results in increased metabolism of Midazolam] which results in increased chemical synthesis of 1-hydroxymethylmidazolam (PMID 31756459)
- galangin promotes the reaction [[CYP3A4 protein results in increased oxidation of Midazolam] which results in increased chemical synthesis of 1-hydroxymethylmidazolam] (PMID 21053930)
- [[galangin results in increased activity of CYP3A4 protein] which results in increased metabolism of Midazolam] which results in increased chemical synthesis of 1-hydroxymethylmidazolam (PMID 31756459)
- Ketoconazole inhibits the reaction [CYP3A4 protein results in increased abundance of 1-hydroxymethylmidazolam] (PMID 12695342)
- Ketoconazole inhibits the reaction [CYP3A4 protein results in increased chemical synthesis of 1-hydroxymethylmidazolam] (PMID 12695342, 20233841, 21915887)
- [Ketoconazole results in decreased activity of CYP3A4 protein] which results in decreased chemical synthesis of 1-hydroxymethylmidazolam (PMID 10997946)
- [L 754394 results in decreased activity of CYP3A4 protein] which results in decreased chemical synthesis of 1-hydroxymethylmidazolam (PMID 10997946)
- Luteolin inhibits the reaction [CYP3A4 protein results in increased chemical synthesis of 1-hydroxymethylmidazolam] (PMID 18191104)
- NADP deficiency inhibits the reaction [erdafitinib inhibits the reaction [[CYP3A4 protein results in increased hydroxylation of Midazolam] which results in increased chemical synthesis of 1-hydroxymethylmidazolam]] (PMID 34189909)
- [[nobiletin results in increased activity of CYP3A4 protein] which results in increased metabolism of Midazolam] which results in increased chemical synthesis of 1-hydroxymethylmidazolam (PMID 31756459)
- Rifampin inhibits the reaction [CYP3A4 protein results in increased chemical synthesis of 1-hydroxymethylmidazolam] (PMID 12695342)
- Rifampin promotes the reaction [CYP3A4 protein results in increased chemical synthesis of 1-hydroxymethylmidazolam] (PMID 20233841)
- [[sinensetin analog results in increased activity of CYP3A4 protein] which results in increased metabolism of Midazolam] which results in increased chemical synthesis of 1-hydroxymethylmidazolam (PMID 31756459)
- [[sinensetin results in increased activity of CYP3A4 protein] which results in increased metabolism of Midazolam] which results in increased chemical synthesis of 1-hydroxymethylmidazolam (PMID 31756459)
- [[tangeretin results in increased activity of CYP3A4 protein] which results in increased metabolism of Midazolam] which results in increased chemical synthesis of 1-hydroxymethylmidazolam (PMID 31756459)
- Troleandomycin inhibits the reaction [CYP3A4 protein results in increased chemical synthesis of 1-hydroxymethylmidazolam] (PMID 12695342)
- Verapamil inhibits the reaction [CYP3A4 protein results in increased chemical synthesis of 1-hydroxymethylmidazolam] (PMID 21915887)
- CYP3A5 protein results in increased chemical synthesis of 1-hydroxymethylmidazolam (PMID 18191104, 26958860)
- [CYP3A5 protein results in increased hydroxylation of Midazolam] which results in increased chemical synthesis of 1-hydroxymethylmidazolam (PMID 34189909)
- erdafitinib inhibits the reaction [[CYP3A5 protein results in increased hydroxylation of Midazolam] which results in increased chemical synthesis of 1-hydroxymethylmidazolam] (PMID 34189909)

Effects on cell and tissue processes:
- [[1,3-cyclohexanedione analog results in increased negative regulation of monooxygenase activity] which results in decreased oxidation of Midazolam] which results in decreased chemical synthesis of 1-hydroxymethylmidazolam, in Microsomes, Liver (PMID 28726718)
- [[[Acetylcysteine co-treated with N(alpha)-acetyllysine] results in increased negative regulation of monooxygenase activity] which results in decreased oxidation of Midazolam] which results in decreased chemical synthesis of 1-hydroxymethylmidazolam, in Microsomes, Liver (PMID 28726718)
- [[Acetylcysteine results in increased negative regulation of monooxygenase activity] which results in decreased oxidation of Midazolam] which results in decreased chemical synthesis of 1-hydroxymethylmidazolam, in Microsomes, Liver (PMID 28726718)
- [[Ascorbic Acid results in increased negative regulation of monooxygenase activity] which results in decreased oxidation of Midazolam] which results in decreased chemical synthesis of 1-hydroxymethylmidazolam, in Microsomes, Liver (PMID 28726718)
- [[Dithiothreitol results in increased negative regulation of monooxygenase activity] which results in decreased oxidation of Midazolam] which results in decreased chemical synthesis of 1-hydroxymethylmidazolam, in Microsomes, Liver (PMID 28726718)
- [[Ethylmaleimide results in increased negative regulation of monooxygenase activity] which results in decreased oxidation of Midazolam] which results in decreased chemical synthesis of 1-hydroxymethylmidazolam, in Microsomes, Liver (PMID 28726718)
- [[Mercaptoethanol results in increased negative regulation of monooxygenase activity] which results in decreased oxidation of Midazolam] which results in decreased chemical synthesis of 1-hydroxymethylmidazolam, in Microsomes, Liver (PMID 28726718)
- [[morpholine results in increased negative regulation of monooxygenase activity] which results in decreased oxidation of Midazolam] which results in decreased chemical synthesis of 1-hydroxymethylmidazolam, in Microsomes, Liver (PMID 28726718)
- [[N-methylmaleimide results in increased negative regulation of monooxygenase activity] which results in decreased oxidation of Midazolam] which results in decreased chemical synthesis of 1-hydroxymethylmidazolam, in Microsomes, Liver (PMID 28726718)
- [[N-methylpiperidine results in increased negative regulation of monooxygenase activity] which results in decreased oxidation of Midazolam] which results in decreased chemical synthesis of 1-hydroxymethylmidazolam, in Microsomes, Liver (PMID 28726718)
- [[thiocyanate results in increased negative regulation of monooxygenase activity] which results in decreased oxidation of Midazolam] which results in decreased chemical synthesis of 1-hydroxymethylmidazolam, in Microsomes, Liver (PMID 28726718)
- [[tris(2-carboxyethyl)phosphine results in increased negative regulation of monooxygenase activity] which results in decreased oxidation of Midazolam] which results in decreased chemical synthesis of 1-hydroxymethylmidazolam, in Microsomes, Liver (PMID 28726718)
- [Rifampin results in increased xenobiotic catabolic process] which results in increased chemical synthesis of 1-hydroxymethylmidazolam, in Hepatocytes, Cell Line, Tumor (PMID 27917125)
- [Rifampin results in increased xenobiotic catabolic process] which results in increased chemical synthesis of 1-hydroxymethylmidazolam, in Hepatocytes, Cells, Cultured (PMID 27917125)
- [Ketoconazole results in decreased xenobiotic metabolic process] which results in decreased chemical synthesis of 1-hydroxymethylmidazolam, in Intestines, Microsomes (PMID 12695342)
- [Thalidomide results in increased xenobiotic metabolic process] which results in increased chemical synthesis of 1-hydroxymethylmidazolam, in Placenta, Cell Line, Tumor (PMID 28496040)
- [Troleandomycin results in decreased xenobiotic metabolic process] which results in decreased chemical synthesis of 1-hydroxymethylmidazolam, in Intestines, Microsomes (PMID 12695342)
